Candidate Mus musculus genes, from OCR of the figure and alias matching: Appl1, C3, Ps

Caption: This schematic diagram summarizes the main events which have been established by data in this study. H/R is a stimulus for mitochondrial dependent activation of apoptosis which invloves ROS production and cytochrome c release. This intrinsic pathway of apoptosis involves caspase-3 activation which leads to DNA fragmentation. Another hallmark of apoptosis is the exposure of phosphatidylserine (normally located only on inner membrane) to external surface of plasma membrane. Globular adiponectin, via binding to AdipoR1 and recruiting APPL1 leads to signaling events which enhance anti-oxidant potential in the cells. This is at least in part responsible for reducing ROS production in response to H/R and attenuation of apoptosis.
Paper: Globular Adiponectin, Acting via AdipoR1/APPL1, Protects H9c2 Cells from Hypoxia/Reoxygenation-Induced Apoptosis. Min Park, et al. PLoS One. 2011;6(4):e19143. PMC3084258, F5
Pathway figure: Globular Adiponectin, Acting via AdipoR1/APPL1, Protects H9c2 Cells from Hypoxia/Reoxygenation-Induced Apoptosis
